FOXJ3 (forkhead box J3)
Homo sapiens, CollecTRI2

Regulator class: DNA-binding transcription factor
Content: signed links from curated resources and from text mining of abstracts (ExTRI2); counts in brackets are statements of an increase or a decrease

Activated targets (4):
- PPARGC1A (PPARG coactivator 1 alpha): ExTRI2 (2 up, 0 down); PMID 37939221, 26849429
- UCP1 (uncoupling protein 1): ExTRI2; PMID 37939221
- E2F1 (E2F transcription factor 1): GOA; PMID 22740631
- MEF2C (myocyte enhancer factor 2C): ExTRI2, SIGNOR, GEREDB, NTNU Curated (7 up, 0 down); PMID 19914232, 26849429

Repressed targets (1):
- MIR517A (microRNA 517a): ExTRI2; PMID 27073521

Targets with no sign in the literature, given a positive sign by the database's default rules (3):
- NRF1 (nuclear respiratory factor 1): ExTRI2; PMID 26849429
- SNAI1 (snail family transcriptional repressor 1): ExTRI2; PMID 37351974
- TFAM (transcription factor A, mitochondrial): ExTRI2; PMID 26849429
